NSD3 (Homo sapiens): relations recorded in Comparative Toxicogenomics Database
This database curates links between chemicals and genes. Its gene-to-gene pairs are inferred by rule, often only because both genes are linked to the same chemical, so the cited papers may not show a direct effect.

NSD3 has its expression controlled by INS [PMID 28628672]; PIK3CA [PMID 20453058].
NSD3 has its state changed by CXCL8 [PMID 25435355, 28238931]; HSPA1A [PMID 25435355, 31730894].
NSD3 is affected by 2,2',4,4'-Tetrabromodiphenyl ether [PMID 19095052]; 3-isobutyl-1-methyl-7H-xanthine [PMID 28628672]; Arsenic [PMID 25304211]; Arsenic Trioxide [PMID 22521957]; FR900359 [PMID 37730182]; Resveratrol [PMID 23557933]; benzo[a]pyrene [PMID 25435355, 30157460]; bisphenol A [PMID 31601247]; bisphenol F [PMID 28628672]; coumarin [PMID 35688186]; cyclosporin A [PMID 25562108]; dexamethasone [PMID 28628672]; hydrogen peroxide [PMID 18951874]; indometacin [PMID 28628672]; lead(0) [PMID 19921347]; methylparaben [PMID 31745603]; paracetamol [PMID 22230336, 25704631]; pesticide [PMID 27406225]; sunitinib [PMID 31533062]; theophylline [PMID 18951874].